Relations of Homo sapiens carbamazepine in Comparative Toxicogenomics Database, through Pathway Commons

carbamazepine is used to produce carbamazepine-10,11-epoxide.